CBR4 (Homo sapiens): relations recorded in Comparative Toxicogenomics Database

CBR4 controls consumption of quinone [PMID 19000905].
CBR4 is affected by 2,3,7,8-tetrachlorodibenzodioxine [PMID 21632981, 33387578]; 2-methylcholine [PMID 21179406]; 4,4'-sulfonyldiphenol [PMID 31601247]; 5-aza-2'-deoxycytidine [PMID 23300844]; 8-Br-cAMP [PMID 22079614]; Arsenic [PMID 25304211, 32525701]; Arsenic Trioxide [PMID 27829220]; bisphenol A [PMID 25181051, 31601247, 33670352, 34947998]; cisplatin [PMID 23300844, 27392435]; cobalt dichloride [PMID 19320972, 19376846, 24386269]; cyclosporin A [PMID 20106945, 25562108, 27989131]; dicrotophos [PMID 28302478]; doxorubicin [PMID 29803840]; fulvestrant [PMID 31601247]; hydrogen peroxide [PMID 18951874]; ivermectin [PMID 32959892]; methylmercury chloride [PMID 23179753, 23458150, 28001369]; paracetamol [PMID 21420995, 29067470, 33387578]; perfluorooctanoic acid [PMID 26879310]; phenobarbital [PMID 19159669]; potassium chromate [PMID 22714537]; quercetin [PMID 21632981]; temozolomide [PMID 31758290]; trichostatin A [PMID 24935251]; valproic acid [PMID 23179753, 25979313, 28001369].